Guanfacine
KEGG compound C07037

Properties
* Formula: C9H9Cl2N3O
* Exact mass: 245.0123
* Mol weight: 246.09

Comment
* Same as: D08031

Cross-references
* CAS: 29110-47-2
* PubChem: 9249
* ChEBI: 5558
* J-GLOBAL: J21.225C
